Type: protein
Organism: Homo sapiens

Curated causal relations that act on it:
- ERK1/2 (protein family: MAPK3, MAPK1) up-regulates [this protein] by phosphorylation at Ser1035 (DHQTPPTsPVQGTTP), Thr1031 (ASSTDHQtPPTSPVQ).
  Evidence (PMID 24089523; Homo sapiens): Histone deacetylase 6 ([this protein]) is well known for its ability to promote cell migrationextracellular signal-regulated kinase (erk) phosphorylates histone deacetylase 6 ([this protein]) at serine 1035 to stimulate cell migrationwe have identified two novel erk-mediated phosphorylation sites: threonine 1031 and serine 1035 in [this protein]. Both sites were phosphorylated by erk1
- GSK3B (Glycogen synthase kinase-3 beta) up-regulates the activity of [this protein] by phosphorylation at Ser22 (RSRQNPQsPPQDSSV).
  Evidence (PMID 20520769; Homo sapiens): GSK3beta was found to co-localize with [this protein] in hippocampal neurons, and inhibition of GSK3beta resulted in decreased binding of antibody to phosphoserine-22, a potential GSK3beta phosphorylation site in [this protein]. This suggests that GSK3β may directly phosphorylate [this protein] at this site, although further work with purified proteins is needed to determine whether this is the case. The fact that [this protein] is the predominant cytoplasmic deacetylase in neurons suggests that GSK3beta dependent phosphorylation may enhance [this protein] activity, resulting in a decrease in acetylation of tubulin and an inhibition of both mitochondrial motility and the transport of other kinesin-1 dependent cargoes.
- MAPK3 (Mitogen-activated protein kinase 3) up-regulates [this protein] by phosphorylation at Ser1035 (DHQTPPTsPVQGTTP), Thr1031 (ASSTDHQtPPTSPVQ).
  Evidence (PMID 24089523; Homo sapiens): Histone deacetylase 6 ([this protein]) is well known for its ability to promote cell migrationextracellular signal-regulated kinase (erk) phosphorylates histone deacetylase 6 ([this protein]) at serine 1035 to stimulate cell migrationwe have identified two novel erk-mediated phosphorylation sites: threonine 1031 and serine 1035 in [this protein]. Both sites were phosphorylated by erk1
- (S)-N-Hydroxy-4-(3-methyl-2-phenylbutanamido)benzamide (chemical) down-regulates the activity of [this protein] by chemical inhibition.
  Evidence (PMID 31908417; Homo sapiens, esophageal squamous cell carcinoma cell line): The present study aimed to detect HDAC1 expression in and around ESCC tissues and comprehensively assess the anti-ESCC effects of AR-42, a phenylbutyrate-derived pan-HDAC inhibitor with low nanomolar IC50s against HDACs including HDAC1. AR-42 developed by Chen et al is an orally bioavailable hydroxamate-tethered phenylbutyrate derivative with strong inhibitory activity against class I (HDAC 1, 2, 3 and 8) and class IIb (HDAC 6 and 10) HDACs.
- 3-[(dimethylamino)methyl]-N-[2-[4-[(hydroxyamino)-oxomethyl]phenoxy]ethyl]-2-benzofurancarboxamide (chemical) down-regulates [this protein] by chemical inhibition.
  Evidence (Other; Homo sapiens; Selleck)
- 4-(4-chloro-2-methylphenoxy)-N-hydroxybutanamide (chemical) down-regulates [this protein] by chemical inhibition.
  Evidence (Other; Homo sapiens; Selleck)
- 6-(1,3-dioxo-2-benzo[de]isoquinolinyl)-N-hydroxyhexanamide (chemical) down-regulates the activity of [this protein] by chemical inhibition.
  Evidence (PMID 20139990; in vitro): Collaboratively, we synthesized and assembled a panel of structurally-diverse small-molecule HDACi 1, 2, 7-20 that comprise most of the relevant literature-reported tool compounds and pharmaceutically developed clinical candidates (Supplementary Fig 3). We next conducted a high-throughput, precise profiling of HDACi potency against all Class I and II enzymes, in a miniaturized dose-ranging format (Supplementary Table 1).
- CUDC-101 (chemical) down-regulates the activity of [this protein] by chemical inhibition.
  Evidence (PMID 20143778; in vitro): By incorporating histone deacetylase (HDAC) inhibitory functionality into the pharmacophore of the epidermal growth factor receptor (EGFR) and human epidermal growth factor receptor 2 (HER2) inhibitors, we synthesized a novel series of compounds with potent, multiacting HDAC, EGFR, and HER2 inhibition and identified 7-(4-(3-ethynylphenylamino)-7-methoxyquinazolin-6-yloxy)-N-hydroxyheptanamide 8 (CUDC-101) as a drug candidate, which is now in clinical development. 8 displays potent in vitro inhibitory activity against HDAC, EGFR, and HER2 with an IC(50) of 4.4, 2.4, and 15.7 nM, respectively.
- N-[4-[(hydroxyamino)-oxomethyl]phenyl]carbamic acid [6-(diethylaminomethyl)-2-naphthalenyl]methyl ester (chemical) down-regulates the activity of [this protein] by chemical inhibition.
  Evidence (PMID 20139990; in vitro): Collaboratively, we synthesized and assembled a panel of structurally-diverse small-molecule HDACi 1, 2, 7-20 that comprise most of the relevant literature-reported tool compounds and pharmaceutically developed clinical candidates (Supplementary Fig 3). We next conducted a high-throughput, precise profiling of HDACi potency against all Class I and II enzymes, in a miniaturized dose-ranging format (Supplementary Table 1).
  Evidence (PMID 17868033; in vitro): Our findings suggest that hydroxamic acid-derived compounds such as TSA, NVP-LAQ824, panobinostat, ITF2357, vorinostat and belinostat act as potent pan-HDAC isoform inhibitors. A notable observation was the similarity between belinostat and vorinostat in the biochemical isoform assays; both compounds exhibit similar EC50 values in all but the HDAC8 assay.
- N-[4-[3-[[[7-(hydroxyamino)-7-oxoheptyl]amino]-oxomethyl]-5-isoxazolyl]phenyl]carbamic acid tert-butyl ester (chemical) down-regulates the activity of [this protein] by chemical inhibition.
  Evidence (PMID 31016515; Homo sapiens, lymphoma cell): We explored the anti-tumor effect and the molecular mechanism of cay10603, a potent [this protein] inhibitor in Burkitt's lymphoma cells.
- N-hydroxy-3-[4-[[2-hydroxyethyl-[2-(1H-indol-3-yl)ethyl]amino]methyl]phenyl]-2-propenamide (chemical) down-regulates the activity of [this protein] by chemical inhibition.
  Evidence (PMID 17868033; in vitro): Our findings suggest that hydroxamic acid-derived compounds such as TSA, NVP-LAQ824, panobinostat, ITF2357, vorinostat and belinostat act as potent pan-HDAC isoform inhibitors. A notable observation was the similarity between belinostat and vorinostat in the biochemical isoform assays; both compounds exhibit similar EC50 values in all but the HDAC8 assay.
  Evidence (PMID 20139990; in vitro): Collaboratively, we synthesized and assembled a panel of structurally-diverse small-molecule HDACi 1, 2, 7-20 that comprise most of the relevant literature-reported tool compounds and pharmaceutically developed clinical candidates (Supplementary Fig 3). We next conducted a high-throughput, precise profiling of HDACi potency against all Class I and II enzymes, in a miniaturized dose-ranging format (Supplementary Table 1).
- belinostat (chemical) down-regulates the activity of [this protein] by chemical inhibition.
  Evidence (PMID 20139990; in vitro): Collaboratively, we synthesized and assembled a panel of structurally-diverse small-molecule HDACi 1, 2, 7-20 that comprise most of the relevant literature-reported tool compounds and pharmaceutically developed clinical candidates (Supplementary Fig 3). We next conducted a high-throughput, precise profiling of HDACi potency against all Class I and II enzymes, in a miniaturized dose-ranging format (Supplementary Table 1).
  Evidence (PMID 17868033; in vitro): Our findings suggest that hydroxamic acid-derived compounds such as TSA, NVP-LAQ824, panobinostat, ITF2357, vorinostat and belinostat act as potent pan-HDAC isoform inhibitors. A notable observation was the similarity between belinostat and vorinostat in the biochemical isoform assays; both compounds exhibit similar EC50 values in all but the HDAC8 assay.
- bufexamac (chemical) down-regulates the activity of [this protein] by chemical inhibition.
  Evidence (PMID 21258344; Homo sapiens, K-562 cell): We also identified the anti-inflammatory drug bufexamac as a class IIb ([this protein], HDAC10) HDAC inhibitor.
- panobinostat (chemical) down-regulates the activity of [this protein] by chemical inhibition.
  Evidence (PMID 17868033; in vitro): Our findings suggest that hydroxamic acid-derived compounds such as TSA, NVP-LAQ824, panobinostat, ITF2357, vorinostat and belinostat act as potent pan-HDAC isoform inhibitors. A notable observation was the similarity between belinostat and vorinostat in the biochemical isoform assays; both compounds exhibit similar EC50 values in all but the HDAC8 assay.
- romidepsin (chemical) down-regulates the activity of [this protein] by chemical inhibition.
  Evidence (PMID 20139990; in vitro): Collaboratively, we synthesized and assembled a panel of structurally-diverse small-molecule HDACi 1, 2, 7-20 that comprise most of the relevant literature-reported tool compounds and pharmaceutically developed clinical candidates (Supplementary Fig 3). We next conducted a high-throughput, precise profiling of HDACi potency against all Class I and II enzymes, in a miniaturized dose-ranging format (Supplementary Table 1).
- trichostatin A (chemical) down-regulates the activity of [this protein] by chemical inhibition.
  Evidence (PMID 17868033; in vitro): Our findings suggest that hydroxamic acid-derived compounds such as TSA, NVP-LAQ824, panobinostat, ITF2357, vorinostat and belinostat act as potent pan-HDAC isoform inhibitors. A notable observation was the similarity between belinostat and vorinostat in the biochemical isoform assays; both compounds exhibit similar EC50 values in all but the HDAC8 assay.
  Evidence (PMID 20139990; in vitro): Collaboratively, we synthesized and assembled a panel of structurally-diverse small-molecule HDACi 1, 2, 7-20 that comprise most of the relevant literature-reported tool compounds and pharmaceutically developed clinical candidates (Supplementary Fig 3). We next conducted a high-throughput, precise profiling of HDACi potency against all Class I and II enzymes, in a miniaturized dose-ranging format (Supplementary Table 1).
- tubastatin A (chemical) down-regulates [this protein] by chemical inhibition.
  Evidence (Other; Homo sapiens; Selleck)
- vorinostat (chemical) down-regulates the activity of [this protein] by chemical inhibition.
  Evidence (PMID 17868033; in vitro): Our findings suggest that hydroxamic acid-derived compounds such as TSA, NVP-LAQ824, panobinostat, ITF2357, vorinostat and belinostat act as potent pan-HDAC isoform inhibitors. A notable observation was the similarity between belinostat and vorinostat in the biochemical isoform assays; both compounds exhibit similar EC50 values in all but the HDAC8 assay.
  Evidence (PMID 20139990; in vitro): Collaboratively, we synthesized and assembled a panel of structurally-diverse small-molecule HDACi 1, 2, 7-20 that comprise most of the relevant literature-reported tool compounds and pharmaceutically developed clinical candidates (Supplementary Fig 3). We next conducted a high-throughput, precise profiling of HDACi potency against all Class I and II enzymes, in a miniaturized dose-ranging format (Supplementary Table 1).
- EGFR (Epidermal growth factor receptor) down-regulates [this protein] by phosphorylation at Tyr570 (SSNFDSIyICPSTFA).
  Evidence (PMID 20029029; Homo sapiens): A negative feedback loop consisting of egfr-mediated phosphorylation of [this protein] tyr(570) resulted in reduced deacetylase activity and increased acetylation of alpha-tubulin.
- SPOP (Speckle-type POZ protein) down-regulates the quantity of [this protein] by ubiquitination.
  Evidence (PMID 28599312; Homo sapiens, HEK-293 cell): Cullin3 SPOP ubiquitin E3 ligase promotes the poly-ubiquitination and degradation of [this protein]

Regulated entity: HDAC6
Identifier: Q9UBN7
Protein name: Protein deacetylase HDAC6